BOL1 (SGD:S000007586)
Organism: Saccharomyces cerevisiae S288C
Type: Gene Ontology causal activity model

Annotated activities:
- BOL1 acts in protein maturation [PMID 27532772]
- BOL1 acts in [4Fe-4S] cluster assembly [PMID 27532773]
- BOL1 has no recorded molecular function [GO_REF:0000015]
Other statements:
- BOL1 (located in mitochondrial matrix) [PMID 27532772]
- [4Fe-4S] cluster assembly